A lipid-related gene of Danio rerio (LIPID MAPS Proteome Database).

EC Number: 1.14.99.-
Cofactor: Name=Fe cation; Xref=ChEBI:CHEBI:24875; Evidence={ECO:0000250 UniProtKB:Q9Z0F5};
Function: May catalyze the formation of 25-hydroxycholesterol from cholesterol. {ECO:0000250 UniProtKB:Q9Z0F5}.
Similarity: Belongs to the sterol desaturase family. {ECO:0000255}.
Subcellular Location: Endoplasmic reticulum membrane {ECO:0000250 UniProtKB:Q9Z0F5}; Multi-pass membrane protein {ECO:0000250 UniProtKB:Q9Z0F5}.
Reactome pathways: Bile acid and bile salt metabolism; Metabolism; Metabolism of lipids and lipoproteins; Synthesis of bile acids and bile salts
GO function: iron ion binding (IEA); monooxygenase activity (IEA)
GO process: fatty acid biosynthetic process (IEA); sterol biosynthetic process (IEA)
GO component: endoplasmic reticulum (IEA); integral component of membrane (IEA)
Domains: Fatty_acid_hydroxylase

This is ch25hl1.2, cholesterol 25-hydroxylase like 1, tandem duplicate 2 (Danio rerio).